S-(3-Methylbutanoyl)-dihydrolipoamide (cpd03046) in ModelSEED biochemistry

formula C13H25NO2S2, charge 0, mass 291.0; SMILES CC(C)CC(=O)SCCC(S)CCCCC(N)=O; InChIKey KMUSXGCRMMQDBP-UHFFFAOYSA-N

KEGG C05119; BiGG 3mbdhl

Formed in:
- H+ + 4MOP + Lipoamide <=> CO2 + S-(3-Methylbutanoyl)-dihydrolipoamide (rxn01245)
- Dihydrolipoamide + Isovaleryl-CoA <=> CoA + S-(3-Methylbutanoyl)-dihydrolipoamide (rxn02867, EC 2.3.1.168)
- Lipoamide + 3-Methyl-1-hydroxybutyl-TPP <=> TPP + S-(3-Methylbutanoyl)-dihydrolipoamide (rxn35552)